MNXR103253: Photosystem II (blue light-activated)

Reaction: 2 Plastoquinol (MNXM145595) + O2 (Dummy metabolite to resolve Type IV path) (MNXM147527) = 2 Plastoquinone (MNXM145596) + 4 Photon (378 to 482 nm, violet/blue) (MNXM145816) + 2 H2O (WATER)
Not balanced or not checked.
Compounds:
- Plastoquinol (MNXM145595; biggM:pqh2)
- O2 (Dummy metabolite to resolve Type IV path) (MNXM147527; biggM:o2D)
- Plastoquinone (MNXM145596; biggM:pq)
- Photon (378 to 482 nm, violet/blue) (MNXM145816; biggM:photon438)
- H2O (WATER; mnx:WATER), H2O, charge 0, SMILES [H]O[H]

The same reaction in each source database:
- BiGG PSIIblue (Photosystem II (blue light-activated)): 2 Plastoquinol + O2 (Dummy metabolite to resolve Type IV path) = 2 Plastoquinone + 2 H2O H2O + 4 Photon (378 to 482 nm, violet/blue)
